A human gene variant entry

Variations
- overexpression

Networks
- NOTCH signaling (cancer) (nt06216)
- Breast cancer (nt06270)

Diseases
- Breast cancer (H00031)

The variant described above: NOTCH4 overexpression
KEGG variant 4855v1, Homo sapiens
Type: 
Gene: NOTCH4  notch receptor 4

References
- Rangel MC et al. Developmental signaling pathways regulating mammary stem cells and contributing to the etiology of triple-negative breast cancer. Breast Cancer Res Treat 156:211-26 (2016) doi:10.1007/s10549-016-3746-7
- Jamdade VS et al. Therapeutic targets of triple-negative breast cancer: a review. Br J Pharmacol 172:4228-37 (2015) doi:10.1111/bph.13211
- Karamboulas C and Ailles L. Developmental signaling pathways in cancer stem cells of solid tumors. Biochim Biophys Acta 1830:2481-95 (2013) doi:10.1016/j.bbagen.2012.11.008
